Automatic matches of the figure's words to Homo sapiens gene names (unchecked): DKK1, BMP3, SFRP1, SFRP2, RUNX2, BMP2, BMP4, BMP7, MSC
Automatic matches of the figure's words to Mus musculus gene names (unchecked): Dkk1, Bmp3, Sfrp1, Sfrp2, Runx2, Bmp2, Bmp4, Bmp7, alp, Msc

Caption: Inflamed sinovial tissue in RA (Rheumatoid Arthritis) leads to enhanced expression of TNFα (Tumor necrosis factor α) which inhibits Runx2 (Runt related transcription factor 2) and BMPs (Bone Morphogenetic Protein), therefore reducing MSC (mesenchymal stem cells) differentiation into preOBs (preosteoblasts). Moreover, TNFα enhances BMP3 mRNA expression in mature osteoblasts, further inhibiting BMP pathway. Sinovitis also induces the Wnt inhibitors sFRP (secreted Fz-related protein) 1 and 2, therefore reducing bone formation. The Wnt pathway is furthermore inhibited by Dkk1 (Dickoppf1) TNFα-induced expression and by inflammation-related hypoxia. Hypoxia and acidosis secondary to joint flogosis cause reduced ALP (alkaline phosphatase) synthesis in OBs, consequently contrasting bone mineralization. Red arrows: inhibited processes; ↑: increased; ↓: reduced
Paper: Osteoblast role in the pathogenesis of rheumatoid arthritis. S. Berardi, et al. Mol Biol Rep. 2021;48(3):2843-2852. PMC8060181, F1
Pathway figure: Osteoblast role in the pathogenesis of rheumatoid arthritis
